Ortholog: hyaluronate lyase
KEGG ortholog K01727
Symbol: hysA, hylA, hylB
EC: 4.2.2.1

## Functional classification
  KEGG Orthology (KO) > Not Included in Pathway or Brite > Unclassified: metabolism > Enzymes with EC numbers
  Enzymes > 4. Lyases > 4.2  Carbon-oxygen lyases > 4.2.2  Acting on polysaccharides > 4.2.2.1  hyaluronate lyase

## Cross-references
  GO: 0030340
  CAZy: PL8

## References
  Farrell AM et al. Cloning, nucleotide sequence determination and expression of the Staphylococcus aureus hyaluronate lyase gene. FEMS Microbiol Lett 130:81-5 (1995) PMID:7557301
